ACTR3: pathway-derived functional interactions
Reactome functional interaction network. Organism: Homo sapiens.

ACTR3 is acted on by [activation, same complex, shared input] ABI1, BRK1, CYFIP2, NCK1, NCKAP1, WASF2, WASL.
ACTR3 is acted on by [activation] ABI2, GAB1, NCK2, PDGFB, PDGFRB, WASF1.
ACTR3 is acted on by [catalysis, same complex, shared input] MYO10.
ACTR3 is acted on by [expression control] NFKB1.
ACTR3 is functionally linked, without direction, to [same complex, shared input] AAK1, ACTB, ACTG1, ADRB2, AGFG1, AMPH, AP2A1, AP2A2, AP2B1, AP2M1, AP2S1, APOB, AREG, ARRB1, ARRB2, AVP, AVPR2, BAIAP2, BIN1, BTC, CBL, CD3D, CD3G, CD4, CDC42, CFTR, CHRM2, CLTA, CLTB, CLTC, CLTCL1, CTTN, CYFIP1, DAB2, DNAJC6, DNM2, DVL2, EGF, EGFR, EPGN, EPN1, EPN2, EPS15, EPS15L1, EREG, FNBP1, FNBP1L, FZD4, GAK, GAPVD1, GRB2, HBEGF, HGS, HIP1, HIP1R, HSPA8, IGF2R, IL7R, ITSN1, KIAA0319, LDLR, LDLRAP1, LRP2, M6PR, MYH2, MYO1C, NCKAP1L, NCKIPSD, NECAP1, OCRL, PACSIN2, PICALM, RAB5A, RAC1, REPS1, REPS2, RPS27A, SCARB2, SGIP1, SH3GL2, SH3KBP1, SLC18A3, SLC2A8, SNX9, STAM, STAM2, STON2, SYNJ1, SYNJ2, SYT1, SYT2, SYT9, TF, TFRC, TGFA, TGOLN2, TRIP10, UBA52, UBB, UBC, VAMP2, VAMP3, VAMP4, VAMP7, VAMP8, WAS, WIPF1, WIPF2, WIPF3, WNT5A.
ACTR3 is functionally linked, without direction, to [same complex] ACTR2, ARPC1A, ARPC1B, ARPC2, ARPC3, ARPC4, ARPC5.
ACTR3 is functionally linked, without direction, to [shared input] CD247, FCGR1A, FCGR2A, FCGR3A, IGHG1, IGHG2, IGHG3, IGHG4, IGHV, IGHV1-2, IGHV1-46, IGHV1-69, IGHV2-5, IGHV2-70, IGHV3-11, IGHV3-13, IGHV3-23, IGHV3-30, IGHV3-33, IGHV3-48, IGHV3-53, IGHV3-7, IGHV3-9, IGHV4-34, IGHV4-39, IGHV4-59, IGHV7-81, IGKC, IGKV1-12, IGKV1-16, IGKV1-17, IGKV1-33, IGKV1-39, IGKV1-5, IGKV1D-12, IGKV1D-16, IGKV2-29, IGKV2-30, IGKV2D-28, IGKV2D-30, IGKV2D-40, IGKV3-11, IGKV3-15, IGKV3-20, IGKV3D-20, IGKV4-1, IGKV5-2, IGLC1, IGLC2, IGLC3, IGLC6, IGLC7, IGLV, IGLV1-40, IGLV1-44, IGLV1-47, IGLV1-51, IGLV2-11, IGLV2-14, IGLV2-23, IGLV2-8, IGLV3-1, IGLV3-19, IGLV3-21, IGLV3-25, IGLV3-27, IGLV6-57, IGLV7-43, V1-11, V1-13, V1-16, V1-20, V1-3, V1-5, V1-7, V1-9, V2-11, V2-15, V2-17, V2-19, V2-8, V3-2, V3-3, V3-4, V4-1, V4-2, V4-6, V5-1, V5-4, V5-6.